# ropporin-1
KEGG ortholog K25456
Symbol: ROPN1

## Functional classification
KEGG Orthology (KO) > Brite Hierarchies > Protein families: signaling and cellular processes > Cilium and associated proteins
Cilium and associated proteins > Motile cilia and associated proteins > Sperm associated proteins

## Genes in model organisms
Homo sapiens (human): ROPN1B, ROPN1
Mus musculus (house mouse): Ropn1
Rattus norvegicus (rat): Ropn1

## References
Fujita A et al. Ropporin, a sperm-specific binding protein of rhophilin, that is localized in the fibrous sheath of sperm flagella. J Cell Sci 113 ( Pt 1):103-12 (2000) PMID:10591629
